Relations of Homo sapiens MIR623 in Comparative Toxicogenomics Database, through Pathway Commons

MIR623 is affected by acrolein [PMID 24812010]; cadmium dichloride [PMID 20145152]; methamidophos [PMID 30602960].